Curated chemical-gene interactions, Comparative Toxicogenomics Database
Organism: Homo sapiens

The compound results in decreased activity of protein:
- KCNH2 (PMID 28551711)

Compound: zatebradine (MeSH C043636)
